Cln5 (MGI:MGI:2442253)
GO-CAM causal activity model. Organism: Mus musculus.

Annotated activities:
- Cln5 acts causally upstream of or within lysosome organization (occurs in hippocampus) [mutant phenotype: PMID 15459177]
- Cln5 acts causally upstream of or within lysosome organization (occurs in midbrain) [mutant phenotype: PMID 15459177]
- Cln5 acts causally upstream of or within lysosome organization (occurs in thalamus) [mutant phenotype: PMID 15459177]
- Cln5 acts causally upstream of or within lysosome organization (occurs in cerebral cortex) [mutant phenotype: PMID 15459177]
- Cln5 acts causally upstream of or within visual perception [mutant phenotype: PMID 15459177]
Other statements:
- Cln5 (located in lysosome (part of neuron; part of hippocampus)) [direct assay: PMID 15207259]
- Cln5 (located in lysosome) [direct assay: PMID 29514215]
- Cln5 (located in vacuolar lumen) [direct assay: PMID 15207259]